secologanin and strictosidine biosynthesis

Organisms with evidence: Catharanthus roseus
Source: PlantCyc 17.0

Reactions in order:
1. geranyl pyrophosphate + H2O => geraniol + pyrophosphate (EC 3.1.7.11; RXN-8618)
   enzyme: geraniol synthase [Ocimum basilicum], encoded by G-10518; activated by Mn2+; evidence: PMID 14657409. Note: A cDNA clone was isolated from peltate glands of basil (Ocimum basilicum). The cDNA was recombinantly expressed in E.coli. The protein is a homodimer and both the recombinant protein and the native protein possessed the same enzymatic activity. The protein was shown to catalyze exclusively the conversion of geranyl diphosphate into geraniol and is localized to the peltate gland cells.
   enzyme: geranyl diphosphate diphosphatase [Setaria italica], encoded by Seita.7G233500
   enzyme: geraniol synthase [Cinnamomum tenuipile], encoded by GES; evidence: PMID 15680985. Note: A cDNA encoding a geraniol synthase was isolated from young leaves of Cinnamomum tenuipilum, which has a geraniol chemotype. The gene was heterologously expressed in E. coli. Crude extract of the recombinant bacteria were shown to catalyze the formation of monoterpenes. Other substrates ((2E,6E)-farnesyl pyrophosphate and prenyl pyrophosphate plus 3-methylbut-3-en-1-yl pyrophosphate did not lead to substantial product formation). The partially purified recombinant protein was shown to catalyze the conversion of geranyl pyrophosphate into geraniol only. Enzyme activity requires divalent cations such as Mg2+ or Mn2+, the optimum concentrations of which were assessed at 10 and 0.5 mM, respectively.
   enzyme: E-geraniol synthase [Perilla citriodora], encoded by PcTps-EK; evidence: PMID 17187833. Note: A cDNA clone was isolated from young leaves of Perilla citriodora with 'type EK' essential oil. The cDNA was recombinantly expressed in E.coli and the molecular weight of the protein was determined at 70.0 kDa. The nucleotide sequence of this enzyme was identical to PcTps-C geraniol synthase. This enzyme was shown to catalyze the conversion of geranyl pyrophosphate to geraniol.
   enzyme: geraniol synthase [Zea mays], encoded by TPS1; evidence: PMID 12481088. Note: The TPS1 gene was isolated from a maize EST library based on sequence similarities with terpene synthases from other species. This gene was characterized by heterologous expression in Escherichia coli where it was shown to encode a terpene synthase. The bacterial extract containing the heterologous protein was incubated in the presence of geranyl diphosphate, (2E,6E)-farnesyl diphosphate and geranylgeranyl diphosphate. The enzyme did not accept geranylgeranyl diphosphate as substrate. In the presence of (2E,6E)-farnesyl diphosphate, the enzyme produces three acyclic sesquiterpenes: (2E,6E)-farnesol (45%), (3R,6E)-nerolidol (29%) and (E)-β-farnesene (26%). In the presence of geranyl diphosphate, the enzyme produces two acyclic monoterpenes: (3R)-linalool and geraniol. A chiral analysis of linalool showed that it was almost exclusively in its (3R)-enantiomeric form. Divalent cations are required for activity. Mg2+ and Mn2+ ions gave substantial activity (the highest activity was obtained with Mg2+ at 5 mM). The respective Km values for Mg2+ and Mn2+ are 470 and 26 μM.
   enzyme: C-geranial synthase [Perilla citriodora], encoded by PcTps-C; evidence: PMID 17187833. Note: A cDNA clone was isolated from young leaves of Perilla citriodora of the 'type C' essential oil. The cDNA was recombinantly expressed in E.coli and the molecular weight of the protein was determined at 70.0 kDa. This enzyme shares 41% identity with geraniol synthase from Cinnamomum tenuipile and 33% identity with Ocimum basilicum basil geraniol synthase. This enzyme was shown to catalyze the conversion of geranyl pyrophosphate to geraniol.
   enzyme: P-geraniol synthase [Perilla frutescens], encoded by PfTps-PL; evidence: PMID 17187833. Note: A cDNA clone was isolated from young leaves of Perilla frutescens with 'type PL' essential oil. The cDNA was recombinantly expressed in E.coli and the molecular weight of the protein was determined at 69.9 kDa. The protein is similar to the nucleotide sequence of PcTps-C and differed in only 3 amino acids in the coding region and seven nucleotides in the entire sequence. The protein was shown to catalyze the conversion of geranyl pyrophosphate to geraniol.
2. geraniol + dioxygen + a reduced [NADPH-hemoprotein reductase] => (6E)-8-hydroxygeraniol + an oxidized [NADPH-hemoprotein reductase] + H2O (EC 1.14.14.83; RXN-8197)
   enzyme: geraniol 10-hydroxylase [Arabidopsis thaliana], encoded by AT2G45550
   enzyme: geraniol 10-hydroxylase [Catharanthus roseus], encoded by G10H; evidence: PMID 11718718. Note: A geraniol 10-hydroxylase was purified from Catharanthus roseus, and its corresponding cDNA cloned. Accumulation of the transcripts of the geraniol 10-hydroxylase gene is highly induced by methyljasmonic acid. The enzyme protein sequence represents cytochrome P450 monooxygenase. No kinetics information about the enzyme is available.
3. (6E)-8-hydroxygeraniol + NADP+ => (6E)-8-oxogeraniol + NADPH + H+ (EC 1.1.1.-; RXN-9368)
   no enzyme is linked to this step in the database
4. (6E)-8-oxogeraniol + NADP+ => (6E)-8-oxogeranial + NADPH + H+ (EC 1.1.1.-; RXN-9370)
   no enzyme is linked to this step in the database
5. (6E)-8-hydroxygeraniol + NADP+ => (6E)-8-hydroxygeranial + NADPH + H+ (EC 1.1.1.-; RXN-9367)
   no enzyme is linked to this step in the database
   follows step 2
6. (6E)-8-hydroxygeranial + NADP+ => (6E)-8-oxogeranial + NADPH + H+ (EC 1.1.1.-; RXN-9369)
   no enzyme is linked to this step in the database
7. (6E)-8-oxogeranial + NAD(P)H + H+ => (S)-8-oxocitronellyl enol + NAD(P)+ (EC 1.3.1.122; RXN-20745)
   no enzyme is linked to this step in the database
   follows step 4
8. (S)-8-oxocitronellyl enol => (+)-cis,trans-nepetalactol (EC 5.5.1.34; RXN-20744)
   no enzyme is linked to this step in the database
9. (+)-cis,trans-nepetalactol + dioxygen + a reduced [NADPH-hemoprotein reductase] => 7-deoxyloganetic alcohol + H2O + an oxidized [NADPH-hemoprotein reductase] (RXN-19644)
   no enzyme is linked to this step in the database
10. 7-deoxyloganetic alcohol + dioxygen + a reduced [NADPH-hemoprotein reductase] => iridotrial + H2O + an oxidized [NADPH-hemoprotein reductase] (RXN-9371)
   no enzyme is linked to this step in the database
11. iridotrial + dioxygen + a reduced [NADPH-hemoprotein reductase] => 7-deoxyloganetate + H2O + an oxidized [NADPH-hemoprotein reductase] + H+ (RXN-15237)
   no enzyme is linked to this step in the database
12. UDP-α-D-glucose + 7-deoxyloganetate => H+ + 7-deoxyloganate + UDP (EC 2.4.1.323; RXN-9372)
   no enzyme is linked to this step in the database
13. 7-deoxyloganate + dioxygen + a reduced [NADPH-hemoprotein reductase] => loganate + H2O + an oxidized [NADPH-hemoprotein reductase] (EC 1.14.14.85; RXN-4521)
   no enzyme is linked to this step in the database
14. S-adenosyl-L-methionine + loganate => S-adenosyl-L-homocysteine + loganin (EC 2.1.1.50; LOGANATE-O-METHYLTRANSFERASE-RXN)
   enzyme: loganic acid O-methyltransferase [Catharanthus roseus], encoded by EUO57974; inhibited by loganin, S-adenosyl-L-homocysteine; evidence: PMID 18326827. Note: Loganic acid O-methyltransferase (LAMT) is a carboxyl group O-methyltransferase. A cDNA clone of LAMT was isolated from Catharanthus roseus. In vitro assay of the recombinant protein showed a specific activity towards loganic acid. The recombinant enzyme also accepted secologanic acid as a substrate but with only 10% relative activity of that with loganic acid. 7-deoxyloganic acid was not accepted as a substrate. The catalytic efficiency of the recombinant protein appeared to be very low compared to other plant O-methyltransferases. The reaction product loganin is a strong inhibitor, with a Ki of 215 uM, which is 50 times higher than the Km for the substrate loganic acid.
15. loganin + dioxygen + a reduced [NADPH-hemoprotein reductase] => secologanin + H2O + an oxidized [NADPH-hemoprotein reductase] (EC 1.14.19.62; 1.3.3.9-RXN)
   enzyme: secologanin synthase [Solanum tuberosum], encoded by Soltu.DM.07G021470, Soltu.DM.06G013670, Soltu.DM.07G021340, Soltu.DM.07G021400, Soltu.DM.07G023120, Soltu.DM.07G021360, Soltu.DM.06G018370, Soltu.DM.10G015470, Soltu.DM.10G003670, Soltu.DM.09G025360, Soltu.DM.10G003690, Soltu.DM.07G021490, Soltu.DM.07G023660, Soltu.DM.07G021350, Soltu.DM.07G023610, Soltu.DM.07G021440, Soltu.DM.07G021500, Soltu.DM.09G025370, Soltu.DM.07G021380, Soltu.DM.07G001250, Soltu.DM.07G021480, Soltu.DM.10G003660, Soltu.DM.09G025380, Soltu.DM.10G003680, Soltu.DM.06G018380, Soltu.DM.07G023630, Soltu.DM.07G021370, Soltu.DM.07G021460, Soltu.DM.10G003650, Soltu.DM.07G021410
   enzyme: secologanin synthase [Catharanthus roseus], encoded by CYP72A1; evidence: PMID 11135113. Note: Secologanin synthase activity was detected in the microsomal fraction of Catharanthus roseus cell culture. The protein has not been purified, and no further information is available. A cDNA clone was identified for the enzyme. It represents cytochrome P450 monooxygenase. The secologanin synthase transcripts were specifically detected in the epidermis, a pattern similar to other early-stage terpenoid indole alkaloids biosynthesis genes.
16. L-tryptophan + H+ => tryptamine + CO2 (EC 4.1.1.28, 4.1.1.105; AROMATIC-L-AMINO-ACID-DECARBOXYLASE-RXN)
   enzyme: tryptophan decarboxylase [Catharanthus roseus], encoded by G-9022; inhibited by p-chloromercuribenzoate, D-tryptophan (noncompetitive), tryptamine (competitive); evidence: PMID 12228625, 12242360. Note: tryptophan decarboxylase (TDC) of Catharanthus roseus has been purifed, and found to be a homodimer of a 55 kDa subunit. The average percentage of TDC in the cells was 0.0002%, but increased to 0.03% when indole alkaloid biosynthesis was induced. The Catharanthus roseus gene was cloned and overexpressed in Nicotiana tabacum, resulting in high tryptamine levels and resistance to Aleyrodinae (whitefly). When the gene was introduced to potato, a drastic alteration in the balance of key substrate and product pools involved in the shikimate and phenylpropanoid pathways was observed. Transgenic potato tubers expressing the gene accumulated tryptamine, and demonstrated a dramatic decrease in the levels of L-tryptophan, L-phenylalanine, and phenylalanine-derived phenolic compounds.
   enzyme: tryptophan decarboxylase [Ophiorrhiza pumila], encoded by tdc; evidence: PMID 12721380. Note: A cDNA clone was isolated from hairy root cultures of O. pumilla. The cDNA was recombinantly expressed in E.coli and functionally characterized. The cDNA encoded a protein sequence that shares identity with other plant tryptophan decarboxylase. The enzyme expression in hairy roots, stem and leaves correlated with increased production of tryptamine in these tissues. The regulation of STR and TDC genes appear to coordinated for the biosynthesis of captothecin.
   enzyme: tryptophan decarboxylase [Camptotheca acuminata], encoded by tdc1; evidence: PMID 9225462. Note: A cDNA clone was isolated from Camptotheca acuminata. The cDNA was recombinantly expressed in E.coli and functionally characterized. The gene product shared identity with trytophan decarboxylase and decarboxylated tryptophan selectively and was inactive against tyrosine and phenylalanine. It was expressed in stressed tissue and seedling development correlating with alkaloid accumulation. These observations indicated that tdc1 was developmentally regulated.
   enzyme: tryptophan decarboxylase [Camptotheca acuminata], encoded by tdc2; evidence: PMID 9225462. Note: A cDNA clone was isolated from Camptotheca acuminata. The cDNA was recombinantly expressed in E.coli and functionally characterized. The gene product shared identity with trytophan decarboxylase named tdc2 and decarboxylated L-tryptophan selectively and was inactive against tyrosine and phenylalanine. It was not expressed in stressed tissue and absent in seedling development correlating with alkaloid accumulation. These observations indicated that tdc2 was not developmentally regulated.
17. tryptamine + secologanin => 3-α(S)-strictosidine + H2O (EC 3.5.99.f; STRICTOSIDINE-SYNTHASE-RXN)
   enzyme: strictosidine synthase [Catharanthus roseus], encoded by STR1; inhibited by p-chloromercuribenzoate, tryptamine; evidence: PMID 510306, 7887913. Note: strictosidine synthase, which catalyzes the synthesis of 3-α(S)-strictosidine from tryptamine and secologanin, was isolated from the soluble protein extract of Catharanthus roseus cell suspension cultures and purified. 3-α(S)-strictosidine is the key intermediate in the formation of the majority of monoterpenoid indole alkaloids occurring in the plant kingdom. The enzyme shows high substrate specificity, and has no apparent cofactor requirement. strictosidine synthase was observed in suspension cultures of 15 different species belonging to 9 different genera of the indole-alkaloid-producing subfamily Plumerioideae of the Apocynaceae family. Six isoforms of strictosidine synthase were purified from Catharanthus roseus. The isoforms showed differences in pI, molecular weight, and elution position in chromatography. But they are indistinguishable in kinetic properties, glycosylation pattern, and distribution pattern among tissues and developmental stages. The significance of the multiple isoforms in Catharanthus roseus is not clear. There is apparently only one gene in the Catharanthus roseus genome encodes strictosidine synthase.
   enzyme: strictosidine synthase [Ophiorrhiza pumila], encoded by str; evidence: PMID 12721380. Note: A cDNA clone was isolated from hairy root cultures of O. pumilla. The cDNA was recombinantly expressed in E.coli and functionally characterized. The cDNA encoded a protein sequence that shares identity with other plant strictosidine synthase. The enzyme expression in hairy roots, stem and leaves correlated with increased production of strictosidine in these tissues.
   enzyme: strictosidine synthase [Ophiorrhiza japonica], encoded by str; evidence: PMID 18987991. Note: A cDNA clone was isolated from leaves of O.japonica. The cDNA sequence shared identity with plant strictosidine synthase enzymes and higher homology with strictosidine synthase of O.pumilla. The ezzyme was expressed in all the tissues.

Genes (47): G-10518, Seita.7G233500, GES, PcTps-EK, TPS1, PcTps-C, PfTps-PL, AT2G45550, G10H, EUO57974, Soltu.DM.07G021470, Soltu.DM.06G013670, Soltu.DM.07G021340, Soltu.DM.07G021400, Soltu.DM.07G023120, Soltu.DM.07G021360, Soltu.DM.06G018370, Soltu.DM.10G015470, Soltu.DM.10G003670, Soltu.DM.09G025360, Soltu.DM.10G003690, Soltu.DM.07G021490, Soltu.DM.07G023660, Soltu.DM.07G021350, Soltu.DM.07G023610, Soltu.DM.07G021440, Soltu.DM.07G021500, Soltu.DM.09G025370, Soltu.DM.07G021380, CYP72A1, Soltu.DM.07G001250, Soltu.DM.07G021480, Soltu.DM.10G003660, Soltu.DM.09G025380, Soltu.DM.10G003680, Soltu.DM.06G018380, Soltu.DM.07G023630, Soltu.DM.07G021370, Soltu.DM.07G021460, Soltu.DM.10G003650, Soltu.DM.07G021410, G-9022, tdc, tdc1, tdc2, STR1, str

Identifier: PWY-5290
Pathway class: Terpenoid Alkaloid Biosynthesis; Indole Alkaloid Biosynthesis
Linked pathways: geranyl pyrophosphate -> geranyl pyrophosphate biosynthesis; 3-α(S)-strictosidine -> ajmaline and sarpagine biosynthesis -> vindoline, vindorosine and vinblastine biosynthesis
Expected taxonomic range: Rubiaceae; Loganiaceae; Apocynaceae
References: PMID 11718718, 11135113, 2704736, 7887913, 10330473, 16262708

Summary:
Strictosidine is the central branch point metabolite leading to the biosynthesis of a variety of terpenoid indole alkaloids. Terpenoid indole alkaloids are found in a number of plants belonging to the families Apocynaceae, Loganiaceae, Rubiaceae, and Nyssaceae. Several terpenoid indole alkaloids are used in modern medicine. Vinblastine and vincristine are widely used as anticancer drugs, ajmalicine and reserpine as anti-hypertension drugs, and ajmaline as an anti-arrhythmic drug. Strictosidine is derived from the condensation of tryptamine and secologanin. Secologanin is derived from geraniol. The beginning and the last steps of secologanin biosynthesis is well characterized, yet the intermediate steps from 10-hydroxygeraniol to 7-deoxyloganin is still not clear. It is interesting to note that the biosynthesis of terpenoid indole alkaloids in Catharanthus roseus displays striking intercellular locations. The so-called early-stage enzymes such as tryptophan decarboxylase and strictosidine synthase, for strictosidine biosynthesis, are expressed specifically in the upper and lower epidermis of young leaves. The late-stage enzymes such as desacetoxyvindoline 4-hydroxylase and deacetylvindoline 4-O-acetyltransferase, for vindoline biosynthesis, are expressed in the laticifer and idioblast cells in the leaf mesophyll[PMID 10330473, 16262708].
